# Chondroitin sulfate proteoglycan 4 (gene CSPG4, UniProt Q6UVK1, HMDBP10791, locus 15q24.2); also called Chondroitin sulfate proteoglycan NG2, Melanoma chondroitin sulfate proteoglycan, Melanoma-associated chondroitin sulfate proteoglycan

Organism: Homo sapiens
Location: Single-pass type I membrane protein; Single-pass type I membrane protein; Extracellular side; Extracellular side; Apical cell membrane; Cell projection; lamellipodium membrane
General function: Involved in protein binding
Specific function: Proteoglycan playing a role in cell proliferation and migration which stimulates endothelial cells motility during microvascular morphogenesis. May also inhibit neurite outgrowth and growth cone collapse during axon regeneration. Cell surface receptor for collagen alpha 2(VI) which may confer cells ability to migrate on that substrate. Binds through its extracellular N- terminus growth factors, extracellular matrix proteases modulating their activity. May regulate MPP16-dependent degradation and invasion of type I collagen participating in melanoma cells invasion properties. May modulate the plasminogen system by enhancing plasminogen activation and inhibiting angiostatin. Functions also as a signal transducing protein by binding through its cytoplasmic C-terminus scaffolding and signaling proteins. May promote retraction fiber formation and cell polarization through Rho GTPase activation. May stimulate alpha-4, beta-1 integrin- mediated adhesion and spreading by recruiting and activating a signaling cascade through CDC42, ACK1 and BCAR1. May activate FAK and ERK1/ERK2 signaling cascades
Domains: Laminin_G_1 (PF00054), Laminin_G_2 (PF02210)

## Associated metabolites
Chondroitin sulfate

## References
PMID 18187866, PMID 16335952, PMID 16572171, PMID 10587647, PMID 11278606, PMID 8790396, PMID 15210734, PMID 9488735, PMID 12220645, PMID 15181153